Pathway: L-phenylalanine biosynthesis
Organism: Caldalkalibacillus thermarum (strain TA2.A1)

Class: Amino-acid biosynthesis

Sub-pathway: L-phenylalanine from phenylpyruvate (PDH route)
Step 1 of 1: Phenylalanine dehydrogenase, gene CathTA2_2466, UniProt F5L9G2, EC 1.4.1.20
  L-phenylalanine + NAD(+) + H2O = 3-phenylpyruvate + NH4(+) + NADH + H(+) [RHEA:21408]
  Evidence for the pathway: curator inference
